Text mining of the figure suggests these Homo sapiens genes: ATR, ATM, IFNG, ATF1, BARD1, BLM, RAD1, MLH1, MSH6
Text mining of the figure suggests these Mus musculus genes: Atr, Atm, Ifng, tip, Atf1, Brca2, Bard1, Blm, Rad1, Mlh1, Msh6

Caption: Illustration of the most expressed genes in the microarray of FoxM1-depleted cells, which included cell cycle regulators and DNA repair-related pathways. The input list genes are in gray; unfilled forms represent genes that were not part of the input list. The different symbols represent enzymes (diamonds), kinases (triangle), transcription factors (oval), not classified (circle), and protein complex (double circle). The figure was adapted from IPA software (Ingenuity Systems).
Paper: Forkhead Box M1 (FoxM1) Gene Is a New STAT3 Transcriptional Factor Target and Is Essential for Proliferation, Survival and DNA Repair of K562 Cell Line. André L. Mencalha, et al. PLoS One. 2012;7(10):e48160. PMC3480485, F5
Pathway figure: Forkhead Box M1 (FoxM1) Gene Is a New STAT3 Transcriptional Factor Target and Is Essential for Proliferation, Survival and DNA Repair of K562 Cell Line
